(4Z,7Z,10Z,13Z,16Z,19Z)-docosahexaenoate + reduced [NADPH--hemoprotein reductase] + O2 = 21-hydroxy-(4Z,7Z,10Z,13Z,16Z,19Z)-docosahexaenoate + oxidized [NADPH--hemoprotein reductase] + H2O + H(+)
Rhea reaction RHEA:50088

Left side:
- (4Z,7Z,10Z,13Z,16Z,19Z)-docosahexaenoate: CHEBI:77016; formula C22H31O2, charge -1; SMILES CC/C=C\C/C=C\C/C=C\C/C=C\C/C=C\C/C=C\CCC(=O)[O-]
- reduced [NADPH--hemoprotein reductase]: GENERIC:11964; reactive part FMNH2 (CHEBI:57618)
- O2 [dioxygen]: CHEBI:15379; formula O2, charge 0; SMILES O=O
Right side:
- 21-hydroxy-(4Z,7Z,10Z,13Z,16Z,19Z)-docosahexaenoate [21-HDoHE(1−)]: CHEBI:132025; formula C22H31O3, charge -1; SMILES CC(O)/C=C\C/C=C\C/C=C\C/C=C\C/C=C\C/C=C\CCC(=O)[O-]
- oxidized [NADPH--hemoprotein reductase]: GENERIC:11965; reactive part FMN (CHEBI:58210)
- H2O [water]: CHEBI:15377; formula H2O, charge 0; SMILES O
- H(+) [hydron]: CHEBI:15378; formula H, charge 1; SMILES [H+]
Reaction SMILES (left to right): CC/C=C\C/C=C\C/C=C\C/C=C\C/C=C\C/C=C\CCC(=O)[O-].CC1=C(C)C=C2C(=C1)NC1=C(NC(=O)NC1=O)N2C[C@H](O)[C@H](O)[C@H](O)COP(=O)([O-])[O-].O=O>>CC(O)/C=C\C/C=C\C/C=C\C/C=C\C/C=C\C/C=C\CCC(=O)[O-].CC1=C(C)C=C2C(=C1)/N=C1/C(=O)[N-]C(=O)N=C1N2C[C@H](O)[C@H](O)[C@H](O)COP(=O)([O-])[O-].[H]O[H].[H+]
Status: approved, chemically balanced.

Enzymes curated in Swiss-Prot (12 proteins, 10 organisms):
- Homo sapiens (Human): CYP2E1, Cytochrome P450 2E1 (P05181; physiological direction left-to-right; experimental; PMID:18577768); CYP2C19, Cytochrome P450 2C19 (P33261; physiological direction left-to-right; experimental; PMID:18577768); CYP4F3, Cytochrome P450 4F3 (Q08477; physiological direction left-to-right; experimental; PMID:18577768)
- Bos taurus (Bovine): CYP2E1, Cytochrome P450 2E1 (O18963; physiological direction left-to-right; by similarity)
- Canis lupus familiaris (Dog) (Canis familiaris): CYP2E1, Cytochrome P450 2E1 (Q9MZY0; physiological direction left-to-right; by similarity)
- Macaca fascicularis (Crab-eating macaque) (Cynomolgus monkey): CYP2E1, Cytochrome P450 2E1 (P33266; physiological direction left-to-right; by similarity)
- Macaca mulatta (Rhesus macaque): CYP2E1, Cytochrome P450 2E1 (Q6GUQ4; physiological direction left-to-right; by similarity)
- Mesocricetus auratus (Golden hamster): CYP2E1, Cytochrome P450 2E1 (P51581; physiological direction left-to-right; by similarity)
- Mus musculus (Mouse): Cyp2e1, Cytochrome P450 2E1 (Q05421; physiological direction left-to-right; by similarity)
- Oryctolagus cuniculus (Rabbit): CYP2E1, Cytochrome P450 2E1 (P08682; physiological direction left-to-right; by similarity)
- Rattus norvegicus (Rat): Cyp2e1, Cytochrome P450 2E1 (P05182; physiological direction left-to-right; by similarity)
- Sus scrofa (Pig): CYP2E1, Cytochrome P450 2E1 (P79383; physiological direction left-to-right; by similarity)

Literature: PMID:18577768, PMID:22772592
